Causal activity model. Organism: Danio rerio.

1. activity of ZDB-GENE-070117-2518 [PMID 29632136]
   is causally upstream of or within step 2 (release of sequestered calcium ion into cytosol) [PMID 29632136]

2. release of sequestered calcium ion into cytosol
   part of: regulation of ribonucleoprotein complex localization (ends in cleavage furrow) [PMID 29632136]

Gene products: ZDB-GENE-070117-2518

Model: ZDB-PUB-180418-2